EC 3.6.3.52: chloroplast protein-transporting ATPase (BRENDA)
Reaction: ATP + H2O = ADP + phosphate
Class: Hydrolases > Acting on acid anhydrides > Acting on acid anhydrides to catalyse transmembrane movement of substances
Synonyms: AtcpSecA, ATP synthase complex, cpSecA, hsp93, Hsp93-III, Hsp93-V, Sec-type system, SecA, SecA protein